A KEGG ortholog group

## Pathways
* NF-kappa B signaling pathway (map04064)
* Toll-like receptor signaling pathway (map04620)
* Alcoholic liver disease (map04936)
* Tuberculosis (map05152)
* Lipid and atherosclerosis (map05417)

## Functional classification
* KEGG Orthology (KO) > Brite Hierarchies > Protein families: signaling and cellular processes > Exosome
* Exosome > Exosomal proteins > Exosomal proteins of other cancer cells

The ortholog described above: lipopolysaccharide-binding protein
KEGG ortholog K05399
Symbol: LBP

## Genes in model organisms
* Homo sapiens (human): LBP
* Mus musculus (house mouse): Lbp
* Caenorhabditis elegans (nematode): F01G10.10
* Arabidopsis thaliana (thale cress): AT1G04970, AT3G20270
* Rattus norvegicus (rat): Lbp
* Danio rerio (zebrafish): bpifcl
* Oryza sativa japonica (Japanese rice): 4340853, 9266292

## Cross-references
* TC: 1.C.40.1.2

## References
* Miyake K. Roles for accessory molecules in microbial recognition by Toll-like receptors. J Endotoxin Res 12:195-204 (2006) doi:10.1179/096805106X118807
* Schumann RR et al. Structure and function of lipopolysaccharide binding protein. Science 249:1429-31 (1990) PMID:2402637
